GATD3 (chromosome 21 open reading frame 33)
Signalling relations curated in SPIKE. Organism: Homo sapiens.

Upstream: MIR23A inhibits (-) GATD3. Northern blot [Kawasaki 2003, PMID 12808467]
Interacts with: FRA10AC1 (IP) [PMID 16169070]